L-phenylalanine degradation in Mus musculus (Mouse)

Class: Amino-acid degradation

Sub-pathway: acetoacetate and fumarate from L-phenylalanine
Step 1 of 6: Phenylalanine-4-hydroxylase, gene Pah, UniProt P16331, EC 1.14.16.1
  (6R)-L-erythro-5,6,7,8-tetrahydrobiopterin + L-phenylalanine + O2 = (4aS,6R)-4a-hydroxy-L-erythro-5,6,7,8-tetrahydrobiopterin + L-tyrosine [RHEA:20273]
  Cofactors: Fe(2+)
  Regulation: N-terminal region of PAH is thought to contain allosteric binding sites for phenylalanine and to constitute an 'inhibitory' domain that regulates the activity of a catalytic domain in the C-terminal portion of the molecule.
Step 2 of 6: Tyrosine aminotransferase, gene Tat, UniProt Q8QZR1, EC 2.6.1.5
  L-tyrosine + 2-oxoglutarate = 3-(4-hydroxyphenyl)pyruvate + L-glutamate [RHEA:15093] PMID:21153519
  Cofactors: pyridoxal 5'-phosphate
Step 3 of 6: 4-hydroxyphenylpyruvate dioxygenase, gene Hpd, UniProt P49429, EC 1.13.11.27, 2.1.1.348
  3-(4-hydroxyphenyl)pyruvate + O2 => homogentisate + CO2 [RHEA:16189]
  an adenosine in mRNA + S-adenosyl-L-methionine = an N(6)-methyladenosine in mRNA + S-adenosyl-L-homocysteine + H(+) [RHEA:55584]
  Cofactors: Fe(2+)
  Location: Cytoplasm. Endoplasmic reticulum membrane; Peripheral membrane protein. Golgi apparatus membrane; Peripheral membrane protein. Nucleus
Step 4 of 6: Homogentisate 1,2-dioxygenase, gene Hgd, UniProt O09173, EC 1.13.11.5
  homogentisate + O2 => 4-maleylacetoacetate + H(+) [RHEA:15449] PMID:7705358
  Cofactors: Fe cation
  Function: Catalyzes the conversion of homogentisate to maleylacetoacetate.
Step 5 of 6: Maleylacetoacetate isomerase, gene Gstz1, UniProt Q9WVL0, EC 5.2.1.2, 2.5.1.18
  4-maleylacetoacetate = 4-fumarylacetoacetate [RHEA:14817]
  RX + glutathione = an S-substituted glutathione + a halide anion + H(+) [RHEA:16437]
  Cofactors: glutathione
  Location: Cytoplasm
Step 6 of 6: Fumarylacetoacetase, gene Fah, UniProt P35505, EC 3.7.1.2
  4-fumarylacetoacetate + H2O = acetoacetate + fumarate + H(+) [RHEA:10244] PMID:11154690, PMID:11209059
  Cofactors: Ca(2+), Mg(2+)
  Function: Catalyzes the final step in the breakdown of the amino acid tyrosine, converting fumarylacetoacetate into fumarate and acetoacetate.
